Pathway figure: Working model for the proliferative, prosurvival, and migratory roles of TRPM8 in pancreatic adenocarcinoma cells
Paper: TRPM7 and TRPM8 Ion Channels in Pancreatic Adenocarcinoma: Potential Roles as Cancer Biomarkers and Targets. Nelson S. Yee, et al. Scientifica (Cairo). 2012;2012:415158. PMC3820452, F4
Text mining of the figure suggests these Homo sapiens genes: TRPM8, EGF, EGFR, CAD
Text mining of the figure suggests these Mus musculus genes: cy, Trpm8, Egf, Egfr, ras, Cad

Caption: A working model for the proliferative, prosurvival, and migratory roles of TRPM8 in pancreatic adenocarcinoma cells. The ion channel activity of TRPM8 can be stimulated by cold temperature, menthol, alkaline pH, or phosphatidylinositol-4,5-bis-phosphate (PIP2), but inhibited by acidic pH. Once stimulated, the TRPM8 channel allows cellular influx of Ca2+, which in turn leads to activation of Ca2+-sensitive phospholipase C (PLC) and hydrolysis of PIP2. These events provide negative feedback inhibition of the TRPM8 channel activity and also produce inositol-1,4,5-triphosphate (IP3). As a consequence, Ca2+ is released from the intracellular stores and diacylglycerol (DAG) generated. The elevated Ca2+ or DAG activates protein kinase C (PKC) and thus RAF in the RAS/ERK pathway. These signaling events culminate in transcription of proliferative, prosurvival, and promigratory genes.
